Other reactions (part 3 of 10)

ModelSEED model template for Gram-negative bacteria, version 7. Each reaction is followed by the functional roles that bring it into a model.

S-Adenosyl-L-methionine + [Ribulose-1,5-bisphosphate-carboxylase]-lysine <=> S-Adenosyl-homocysteine + H+ + [Ribulose-1,5-bisphosphate-carboxylase]-N6-methyl-L-lysine (rxn06871; conditional)
UDP-glucose + cis-p-Coumarate <=> UDP + 4'-O-beta-D-Glucosyl-cis-p-coumarate (rxn06897; conditional)
3-Chloro-cis,cis-muconate <=> Cl- + 4-Carboxymethylenebut-2-en-4-olide (rxn06910; conditional)
O2 + 2 Ethylenzene => 2 (S)-1-Phenylethanol (rxn06913; gapfilling)
Isopentenyldiphosphate + trans,trans,cis-Geranylgeranyl diphosphate => PPi + H+ + Dehydrodolichol diphosphate (rxn06932; gapfilling)
H2O + Formyl-L-methionyl peptide <=> Formate + H+ + Methionyl peptide (rxn06947; conditional)
2 NADPH + 2 O2 + H+ + Luteolin => 2 H2O + 2 NADP + Myricetin (rxn07115; conditional)
2 NADPH + 2 O2 + 2 H+ + Apigenin => 2 H2O + 2 NADP + Tricetin (rxn07116; conditional)
NADH + H+ + 3,5,7,9,11,13,15-Heptaoxo-hexadecanoyl-[acp] <=> NAD + 3,5,7,11,13,15-Heptaoxo-9-hydroxy-hexadecanoyl-[acp] (rxn07128; gapfilling)
NADH + H+ + 3,5,7,9,11,13,15-Heptaoxo-heptadecanoyl-[acp] <=> NAD + 3,5,7,11,13,15-Heptaoxo-9-hydroxy-heptadecanoyl-[acp] (rxn07129; gapfilling)
NADH + H+ + 3,5,7,9,11,13,15-Heptaoxo-octadecanoyl-[acp] <=> NAD + 3,5,7,11,13,15-Heptaoxo-9-hydroxy-octadecanoyl-[acp] (rxn07130; gapfilling)
NADH + H+ + 3,5,7,9,11,13,15,17,19-Nonaoxo-eicosanoyl-[acp] <=> NAD + 9-Hydroxy-3,5,7,11,13,15,17,19-nonaoxo-eicosanoyl-[acp] (rxn07136; gapfilling)
NADH + H+ + 3,5,7,9,11,13,15,17,19-Nonaoxo-henicosanoyl-[acp] <=> NAD + 9-Hydroxy-3,5,7,11,13,15,17,19-nonaoxo-henicosanoyl-[acp] (rxn07137; gapfilling)
NADH + H+ + 3,5,7,9,11,13,15,17,19-Nonaoxo-docosanoyl-[acp] <=> NAD + 9-Hydroxy-3,5,7,11,13,15,17,19-nonaoxo-docosanoyl-[acp] (rxn07138; gapfilling)
S-Adenosyl-L-methionine + Pyrrole-2-carboxyl-[pcp] <=> S-Adenosyl-homocysteine + H+ + 5-Methyl-pyrrole-2-carboxyl-[pcp] (rxn07153; gapfilling)
S-Adenosyl-L-methionine + beta-Keto-L-tyrosyl-[pcp] <=> S-Adenosyl-homocysteine + H+ + 3-Methyl-beta-keto-L-tyrosyl-[pcp] (rxn07157; gapfilling)
H2O + 1-Phosphatidyl-1D-myo-inositol 3,4-bisphosphate => Phosphate + H+ + Phosphatidylinositol 4-phosphate (rxn07174; conditional)
UDP-N-acetylglucosamine + 6-(alpha-D-Mannosyl)-beta-D-mannosyl-R <=> UDP + 6-(2-[N-Acetyl-beta-D-glucosaminyl]-alpha-D-mannosyl)-beta-D- mannosyl-R (rxn07222; conditional)
UDP-N-acetylglucosamine + beta-D-Mannosyl-R <=> UDP + 4-(N-Acetyl-beta-D-glucosaminyl)-beta-D-mannosyl-R (rxn07223; conditional)
UDP-N-acetylglucosamine + beta-D-Glucuronosyl-(1->4)-N-acetyl-alpha-D-glucosaminylproteoglycan <=> UDP + N-Acetyl-alpha-D-glucosaminyl-(1->4)-beta-D-glucuronosyl-(1->4)-N- acetyl-alpha-D-glucosaminylproteoglycan (rxn07239; conditional)
NADPH + O2 + H+ + Glyceocarpin => 2 H2O + NADP + Glyceollin (rxn07250; conditional)
NADH + H+ + Chinone <=> NAD + Quinol (rxn07251; conditional)
H+ + Chinone + Reduced nicotinamide riboside <=> Quinol + N-Ribosylnicotinamide (rxn07252; conditional)
H2O + 17-O-Acetylajmaline <=> Acetate + H+ + Ajmaline (rxn07344; conditional)
H2O + (9S,10S)-10-Hydroxy-9-(phosphonooxy)octadecanoate => Phosphate + H+ + (9S,10S)-9,10-Dihydroxyoctadecanoate (rxn07413; conditional)
H2O + cis-Stilbene oxide <=> (+)-(1R,2R)-1,2-Diphenylethane-1,2-diol (rxn07444; conditional)
Aliphatic aldoxime <=> H2O + Aliphatic nitrile (rxn07453; gapfilling)
2 ATP + NH3 + H2CO3 => 2 ADP + Phosphate + 2 H+ + Carbamoylphosphate (rxn07456; conditional)
H2O + Undecaprenyl phosphate alpha-L-Ara4FN <=> Formate + Undecaprenyl phosphate alpha-L-Ara4N (rxn07477; conditional)
2 NADPH + O2 + 2 H+ + 7,4'-Dihydroxyflavone => H2O + 2 NADP + 2,7,4'-Trihydroxyisoflavanone (rxn07528; conditional)
13(S)-HPOT <=> H2O + Etherolenic acid (rxn07661; gapfilling)
O2 + Eriodictyol chalcone => H2O + Bracteatin (rxn07795; conditional)
Naringin chalcone <=> Naringin (rxn07814; gapfilling)
H2O + trans-Zeatin riboside diphosphate => Phosphate + H+ + trans-Zeatin riboside monoiphosphate (rxn07853; gapfilling)
NADH + H+ + 2-Dehydro-D-gluconate <=> NAD + GLCN (rxn07967; gapfilling)
H2O + 4-Amino-2-methyl-5-diphosphomethylpyrimidine => Phosphate + 2 H+ + 4-Amino-5-phosphomethyl-2-methylpyrimidine (rxn07971; gapfilling)
NADPH + Acetoacetyl-ACP <=> NADP + (R)-3-Hydroxyacyl-[acyl-carrier protein] (rxn07994; gapfilling)
Undecaprenyl diphospho N-acetyl-glucosamine + UDP-N-acetyl-D-mannosaminouronate <=> UDP + Undecaprenyl-diphospho-N-acetylglucosamine-N-acetylmannosaminuronate (rxn08045; gapfilling)
  requires: Probable UDP-N-acetyl-D-mannosaminuronic acid transferase (EC 2.4.1.-) OR lipopolysaccharide N-acetylmannosaminouronosyltransferase (EC 2.4.1.180)
H2O + NADP + Propanal <=> NADPH + 2 H+ + Propionate (rxn08110; gapfilling)
H2O + NAD + Butanal <=> NADH + 2 H+ + Butyrate (rxn08111; gapfilling)
2 H2O + 2 H+ + Allantoate => CO2 + 2 NH3 + Ureidoglycolate (rxn08114; gapfilling)
NADH + H+ + Acetol <=> NAD + (R)-1,2-Propanediol (rxn08122; gapfilling)
  requires: Glycerol dehydrogenase (EC 1.1.1.6)
S-Adenosyl-L-methionine + 2-Demethylmenaquinol 8 <=> S-Adenosyl-homocysteine + H+ + Menaquinol 8 (rxn08130; gapfilling)
  requires: demethylmenaquinone methyltransferase (EC 2.1.1.163) AND demethylmenaquinone methyltransferase
H2O + NAD + AIR <=> NADH + 2 Formate + 4 H+ + 4-Amino-5-phosphomethyl-2-methylpyrimidine (rxn08131; gapfilling)
  requires: Phosphomethylpyrimidine synthase ThiC (EC 4.1.99.17)
H2O + H+ + L-Prolinylglycine <=> Glycine + L-Proline (rxn08133; gapfilling)
H2O + Bis(5'-adenosyl) pentaphosphate <=> ATP + ADP (rxn08137; conditional)
  requires: Bis(5'-nucleosyl)-tetraphosphatase, symmetrical (EC 3.6.1.41)
2 GSH + H+ + Arsenate <=> H2O + Oxidized glutathione + Arsenite (rxn08171; gapfilling)
  requires: Glutaredoxin 2 OR Arsenate reductase (EC 1.20.4.1)
NADP + L-Allothreonine <=> NADPH + H+ + L-2-Amino-acetoacetate (rxn08172; gapfilling)
  requires: NADP-dependent 3-hydroxy acid dehydrogenase YdfG (EC 1.1.1.381)
ATP + CoA + H+ + D-Carnitine => ADP + Phosphate + D-carnitinyl-CoA (rxn08260; gapfilling)
  requires: Crotonobetaine carnitine-CoA ligase (EC 6.3.2.-) OR Crotonobetaine--CoA ligase OR Carnitine--CoA ligase
3 H+ + H2CO3 + Cyanate => 2 CO2 + NH3 (rxn08277; gapfilling)
4-5-dihydroxy-2-3-pentanedione <=> H2O + H+ + 4-hydroxy-5-methyl-3-2H-furanone (rxn08340; gapfilling)
7,8-Dihydroneopterin 3'-triphosphate <=> dihydromonapterin-triphosphate (rxn08341; gapfilling)
H2O + O2 + 2,3-diketo5-methylthio-1-phosphopentane => Phosphate + Formate + 2 H+ + 4-methylthio 2-oxobutyrate (rxn08348; gapfilling)
3 H2O + 2 NAD + 2,3-diketo5-methylthio-1-phosphopentane => 2 NADH + Phosphate + Formate + 4 H+ + 4-methylthio 2-oxobutyrate (rxn08349; gapfilling)
NADP + D-Serine <=> NADPH + H+ + 2-Aminomalonate semialdehyde (rxn08371; gapfilling)
NADH + H+ + (2E)-Hexadecenoyl-[acp] <=> NAD + Palmitoyl-ACP (rxn08392; gapfilling)
NADPH + H+ + (2E)-Hexadecenoyl-[acp] <=> NADP + Palmitoyl-ACP (rxn08393; gapfilling)
(S)-3-Hydroxyoctadecanoyl-CoA <=> H2O + (2E)-Octadecenoyl-CoA (rxn08413; gapfilling)
ferric 2,3-dihydroxybenzoylserine <=> Fe+3 + 2,3-dihydroxybenzoylserine (rxn08480; gapfilling)
Formate + H+ => CO2 + H2 (rxn08518; gapfilling)
  requires: Formate hydrogenlyase subunit 5 AND Formate hydrogenlyase subunit 3 AND Formate hydrogenlyase subunit 4 AND Formate hydrogenlyase subunit 2 AND Formate hydrogenlyase subunit 6 AND Formate hydrogenlyase subunit 7
psicoselysine <=> fructoselysine (rxn08531; gapfilling)
  requires: Fructoselysine 3-epimerase
NAD + L-Galactonate <=> NADH + H+ + D-Tagaturonate (rxn08575; gapfilling)
beta D-Galactose <=> Galactose (rxn08582; gapfilling)
GDP-4-dehydro-D-rhamnose <=> GDP-4-oxo-L-fucose (rxn08597; gapfilling)
ATP + GDP => AMP + 2 H+ + Guanosine 3',5'-bis(diphosphate) (rxn08598; gapfilling)
H2O + GDP-mannose <=> GDP + D-Mannose (rxn08599; gapfilling)
  requires: GDP-mannose mannosyl hydrolase (EC 3.6.1.-) OR GDP-mannose mannosyl hydrolase
H2O + Glycerophosphoserine <=> L-Serine + H+ + Glycerol-3-phosphate (rxn08668; gapfilling)
  requires: Glycerophosphoryl diester phosphodiesterase (EC 3.1.4.46)
H2O + GTP + H+ => NH3 + XTP (rxn08679; gapfilling)
NAD + (S)-3-Hydroxyoctadecanoyl-CoA <=> NADH + H+ + 3-Oxostearoyl-CoA (rxn08700; gapfilling)
NADPH + H+ + 2-Aceto-2-hydroxybutanoate <=> NADP + 2,3-Dihydroxy-3-methylvalerate (rxn08764; gapfilling)
5 H+ + Palmitate + core oligosaccharide lipid A <=> H2O + hepta-acylated core oligosaccharide lipid A (rxn08789; gapfilling)
  requires: Lipid A acylation protein PagP, palmitoyltransferase
3 H+ + Palmitate + kdo2-lipid a <=> H2O + hepta-acylated KDO(2)-lipid (A) (rxn08790; gapfilling)
  requires: Lipid A acylation protein PagP, palmitoyltransferase
H2O + 2(alpha-D-Mannosyl-6-phosphate)-D-glycerate <=> H+ + Glycerate + D-mannose-6-phosphate (rxn08884; conditional)
two linked disacharide pentapeptide murein units (uncrosslinked, middle of chain) <=> D-Alanine + two disacharide linked murein units, pentapeptide crosslinked tetrapeptide (A2pm->D-ala) (middle of chain) (rxn08887; gapfilling)
two linked disacharide pentapeptide murein units (uncrosslinked, middle of chain) <=> Ala-Ala + two disacharide linked murein units, pentapeptide corsslinked tripeptide (A2pm->A2pm) (middle of chain) (rxn08888; gapfilling)
three linked disacharide pentapeptide murein units (uncrosslinked, middle of chain) <=> 2 D-Alanine + three disacharide linked murein units (pentapeptide crosslinked tetrapeptide (A2pm->D-ala) tetrapeptide corsslinked tetrapeptide (A2pm->D-ala)) (middle of chain) (rxn08889; gapfilling)
H2O + two linked disacharide pentapeptide murein units (uncrosslinked, middle of chain) <=> D-Alanine + two linked disacharide pentapeptide and tetrapeptide murein units (uncrosslinked, middle of chain) (rxn08892; gapfilling)
H2O + two linked disacharide pentapeptide murein units (uncrosslinked, middle of chain) <=> Ala-Ala + two linked disacharide pentapeptide and tripeptide murein units (uncrosslinked, middle of chain) (rxn08928; gapfilling)
H2O + O2 + N-Methyltryptophan => H2O2 + Formaldehyde + L-Tryptophan (rxn08965; gapfilling)
H2O + 2-Acetamido-5-oxopentanoate <=> Acetate + L-Glutamate5-semialdehyde (rxn08968; gapfilling)
H2O + XTP => Phosphate + H+ + XDP (rxn09012; gapfilling)
  requires: Inosine/xanthosine triphosphatase (EC 3.6.1.-) OR Inosine/xanthosine triphosphatase
H2O + TTP => PPi + 2 H+ + dTMP (rxn09014; gapfilling)
  requires: Nucleoside triphosphate pyrophosphohydrolase MazG (EC 3.6.1.8)
0.5 O2 + 2-Octaprenyl-6-methoxyphenol => 2-Octaprenyl-6-methoxy-1,4-benzoquinol (rxn09042; gapfilling)
3 H2O + 2 ATP + NAD + 2-Octaprenyl-6-methoxyphenol => NADH + 2 ADP + 2 Phosphate + 3 H+ + 2-Octaprenyl-6-methoxy-1,4-benzoquinol (rxn09043; gapfilling)
0.5 O2 + 2-Octaprenylphenol => 2-Octaprenyl-6-hydroxyphenol (rxn09044; gapfilling)
3 H2O + 2 ATP + NAD + 2-Octaprenylphenol => NADH + 2 ADP + 2 Phosphate + 3 H+ + 2-Octaprenyl-6-hydroxyphenol (rxn09045; gapfilling)
ATP + Phosphate <=> ADP + PPi (rxn09176; gapfilling)
  requires: Polyphosphate kinase (EC 2.7.4.1)
H2O + Phosphonate => Phosphate + H+ + H2 (rxn09184; gapfilling)
H2O + L-Threonine phosphate => Phosphate + L-Threonine (rxn09212; gapfilling)
4 H+ + dTDP-rhamnose + kdo-phospho-heptosyl-phospho-heptosyl-heptosyl-kdo2-lipidA <=> dTDP + inner core oligosaccharide lipid A (rxn09225; conditional)
  requires: Lipopolysaccharide core biosynthesis protein RfaS
(2E)-Decenoyl-[acp] <=> cis-dec-3-enoyl-[acyl-carrier protein] (rxn09280; gapfilling)
ATP + Dephospho-CoA => Adenine + 2'-(5''-triphosphoribosyl)-3'-dephospho-CoA (rxn09320; conditional)
H2O + Phosphotyrosine => Phosphate + H+ + L-Tyrosine (rxn09336; gapfilling)
H2O + UDP-N-acetylglucosamine <=> 2 H+ + UMP + N-Acetyl-D-glucosamine1-phosphate (rxn09341; gapfilling)
2 H2O + O2 + Urate => CO2 + H2O2 + H+ + Allantoin (rxn09370; gapfilling)
NAD + D-Gulitol <=> NADH + H+ + L-Sorbose (rxn09395; gapfilling)
Amylose <=> Glycogen (rxn09399; gapfilling)
2-Methylcitrate <=> Pyruvate + Succinate (rxn09402; gapfilling)
NADH + H+ + L-Glutamyl 5-phosphate => NAD + Phosphate + L-Glutamate5-semialdehyde (rxn09412; gapfilling)
Succinate + Ubiquinone-6 <=> Fumarate + Ubiquinol-6 (rxn09417; gapfilling)
Glycine + H+ + Lipoamide => CO2 + S-aminomethyldihydrolipoamide (rxn09499; gapfilling)
GDP-mannose + Man-beta1->4GlcNAc-beta1->4GlcNAc-PP-Dol <=> GDP + alpha-D-mannosyl-beta-D-mannosyl-diacylchitobiosyldiphosphodolichol (rxn09507; gapfilling)
NADH + H+ + Ubiquinone-6 <=> NAD + Ubiquinol-6 (rxn09523; gapfilling)
H2O + CoA <=> Adenosine 3-5-bisphosphate + 2 H+ + Phosphopantetheine (rxn09532; gapfilling)
H2O + 3',5'-Cyclic IMP <=> H+ + IMP (rxn09560; gapfilling)
H2O + 3',5'-Cyclic dAMP <=> H+ + dAMP (rxn09561; gapfilling)
2 H2O + 0.5 O2 + NH3 + Pyridoxal => 2 H2O2 + PM (rxn09566; gapfilling)
H+ + 3-Octaprenyl-4-hydroxybenzoate (5 repeating units) => CO2 + 2-Octaprenylphenol (5 repeating units) (rxn09569; gapfilling)
UTP + Mevalonic acid => UDP + H+ + 5-phosphomevalonate (rxn09614; gapfilling)
CTP + Mevalonic acid => H+ + CDP + 5-phosphomevalonate (rxn09616; gapfilling)
3 NADPH + 3 O2 + 2 H+ + Lanosterol => 4 H2O + 3 NADP + Formate + 4,4-dimethylcholesta-8,14,24-trienol (rxn09617; gapfilling)
NAD + zymosterol intermediate 1 => NADH + CO2 + zymosterol intermediate 2 (rxn09625; gapfilling)
H2O + NADP + Indoleacetaldehyde <=> NADPH + 2 H+ + Indoleacetate (rxn09882; gapfilling)
S-Adenosyl-L-methionine + Cytosine <=> S-Adenosyl-homocysteine + H+ + 5-Methylcytosine (rxn09888; gapfilling)
ATP + 2 Glycine => ADP + Phosphate + H+ + Glycylglycine (rxn09897; gapfilling)
Starch <=> Dextrin (rxn09952; gapfilling)
H2O + NAD + Decanal <=> NADH + 2 H+ + Decanoate (rxn09956; gapfilling)
H2O + NAD + undecanal <=> NADH + 2 H+ + undecanoate (rxn09957; gapfilling)
H2O + NAD + Dodecanal <=> NADH + 2 H+ + ddca (rxn09958; gapfilling)
H2O + NAD + Tridecanal <=> NADH + 2 H+ + Tridecanoate (rxn09959; gapfilling)
H2O + NAD + tetradecanal <=> NADH + 2 H+ + Myristic acid (rxn09960; gapfilling)
H2O + NAD + heptadecanal <=> NADH + 2 H+ + heptadecanoate (C17:0) (rxn09963; gapfilling)
H2O + NAD + Octadecanal <=> NADH + 2 H+ + ocdca (rxn09964; gapfilling)
H2O + NAD + Propanal <=> NADH + 2 H+ + Propionate (rxn09967; gapfilling)
H2O + NAD + pentanal <=> NADH + 2 H+ + Valerate (rxn09972; gapfilling)
H2O + NAD + hexanal <=> NADH + 2 H+ + Hexanoate (rxn09973; gapfilling)
H2O + NAD + Heptanal <=> NADH + 2 H+ + HPA (rxn09974; gapfilling)
H2O + NAD + octanal <=> NADH + 2 H+ + octanoate (rxn09975; gapfilling)
H2O + NAD + nonanal <=> NADH + 2 H+ + Nonanoate (rxn09977; gapfilling)
3 O2 + Heme => 2 H+ + Heme D (rxn10002; gapfilling)
3 O2 + Pimelate => 2 H2O + Pyruvate + Oxaloacetate + H+ (rxn10008; gapfilling)
O2 + hemeO => H2O + hemeA (rxn10048; gapfilling)
H2O + ATP + CO2 + AIR => ADP + Phosphate + 2 H+ + 5'-Phosphoribosyl-4-carboxy-5-aminoimidazole (rxn10053; gapfilling)
H2O + CMP + H+ <=> NH3 + UMP (rxn10054; gapfilling)
NAD + Dihydrodipicolinate <=> NADH + H+ + Dipicolinate (rxn10061; gapfilling)
Undecaprenyl-diphospho-N-acetylmuramoyl--N-acetylglucosamine-L-ala-D-glu-meso-2-6-diaminopimeloyl-D-ala-D-ala <=> Bactoprenyl diphosphate + PeptidoglycansubunitofEscherichiacoli (rxn10076; gapfilling)
acyl-glycerophosphoethanolamine + Phospatidylglycerol (Ecoli) <=> Glycerophosphoethanolamine + acyl phosphatidylglycerol (rxn10085; gapfilling)
acyl-glycerophosphocholine + Phospatidylglycerol (Ecoli) <=> Glycerophosphocholine + acyl phosphatidylglycerol (rxn10086; gapfilling)
acyl-glycerophosphoglycerol + Phospatidylglycerol (Ecoli) <=> Glycerophosphoglycerol + acyl phosphatidylglycerol (rxn10087; gapfilling)
H2O + ATP + Cbl => Phosphate + PPi + 2 H+ + Calomide (rxn10091; gapfilling)
S-Adenosyl-L-methionine + 2-Demethylmenaquinone 8 => S-Adenosyl-homocysteine + H+ + Menaquinone 8 (rxn10094; conditional)
  requires: Ubiquinone/menaquinone biosynthesis methyltransferase UbiE (EC 2.1.1.-)
H+ + phosphatidylserine (Ecoli) => CO2 + Phosphatidylethanolamine (Ecoli) (rxn10110; gapfilling)
0.004866 Palmitoyllipoteichoic acid (n=24), linked, unsubstituted + 0.001122 Myristoyllipoteichoic acid (n=24), linked, unsubstituted + 0.001761 Stearoyllipoteichoic acid (n=24), linked, unsubstituted + 0.003687 Isoheptadecanoyllipoteichoic acid (n=24), linked, unsubstituted + 0.008667 Anteisoheptadecanoyllipoteichoic acid (n=24), linked, unsubstituted + 0.0005365 Isotetradecanoyllipoteichoic acid (n=24), linked, unsubstituted + 0.009356 Isopentadecanoyllipoteichoic acid (n=24), linked, unsubstituted + 0.01585 Anteisopentadecanoyllipoteichoic acid (n=24), linked, unsubstituted + 0.002264 Isohexadecanoyllipoteichoic acid (n=24), linked, unsubstituted + 0.002269 Palmitoyllipoteichoic acid (n=24), linked, glucose substituted + 0.0005201 Myristoyllipoteichoic acid (n=24), linked, glucose substituted + 0.0008257 Stearoyllipoteichoic acid (n=24), linked, glucose substituted + 0.001724 Isoheptadecanoyllipoteichoic acid (n=24), linked, glucose substituted + 0.004053 Anteisoheptadecanoyllipoteichoic acid (n=24), linked, glucose substituted + 0.0002488 Isotetradecanoyllipoteichoic acid (n=24), linked, glucose substituted + 0.00435 Isopentadecanoyllipoteichoic acid (n=24), linked, glucose substituted + 0.00737 Anteisopentadecanoyllipoteichoic acid (n=24), linked, glucose substituted + 0.001056 Isohexadecanoyllipoteichoic acid (n=24), linked, glucose substituted + 0.002032 Palmitoyllipoteichoic acid (n=24), linked, N-acetyl-D-glucosamine + 0.0004655 Myristoyllipoteichoic acid (n=24), linked, N-acetyl-D-glucosamine + 0.0007401 Stearoyllipoteichoic acid (n=24), linked, N-acetyl-D-glucosamine + 0.001545 Isoheptadecanoyllipoteichoic acid (n=24), linked, N-acetyl-D-glucosamine + 0.003631 Anteisoheptadecanoyllipoteichoic acid (n=24), linked, N-acetyl-D-glucosamine + 0.0002227 Isotetradecanoyllipoteichoic acid (n=24), linked, N-acetyl-D-glucosamine + 0.003895 Isopentadecanoyllipoteichoic acid (n=24), linked, N-acetyl-D-glucosamine + 0.006599 Anteisopentadecanoyllipoteichoic acid (n=24), linked, N-acetyl-D-glucosamine + 0.0009457 Isohexadecanoyllipoteichoic acid (n=24), linked, N-acetyl-D-glucosamine + 0.006441 Palmitoyllipoteichoic acid (n=24), linked, D-alanine substituted + 0.00148 Myristoyllipoteichoic acid (n=24), linked, D-alanine substituted + 0.002339 Stearoyllipoteichoic acid (n=24), linked, D-alanine substituted + 0.004889 Isoheptadecanoyllipoteichoic acid (n=24), linked, D-alanine substituted + 0.01149 Anteisoheptadecanoyllipoteichoic acid (n=24), linked, D-alanine substituted + 0.0007078 Isotetradecanoyllipoteichoic acid (n=24), linked, D-alanine substituted + 0.01236 Isopentadecanoyllipoteichoic acid (n=24), linked, D-alanine substituted + 0.02094 Anteisopentadecanoyllipoteichoic acid (n=24), linked, D-alanine substituted + 0.002997 Isohexadecanoyllipoteichoic acid (n=24), linked, D-alanine substituted <=> Lipoteichoic acid content (rxn10200; gapfilling)
H2O + 1,2-diisoheptadecanoyl-sn-glycerol 3-phosphate => Phosphate + H+ + 1,2-Diisoheptadecanoyl-sn-glycerol (rxn10238; gapfilling)
H2O + 1,2-dianteisoheptadecanoyl-sn-glycerol 3-phosphate => Phosphate + H+ + 1,2-Dianteisoheptadecanoyl-sn-glycerol (rxn10239; gapfilling)
H2O + 1,2-diisotetradecanoyl-sn-glycerol 3-phosphate => Phosphate + H+ + 1,2-Diisotetradecanoyl-sn-glycerol (rxn10240; gapfilling)
H2O + 1,2-diisopentadecanoyl-sn-glycerol 3-phosphate => Phosphate + H+ + 1,2-Diisopentadecanoyl-sn-glycerol (rxn10241; gapfilling)
H2O + 1,2-dianteisopentadecanoyl-sn-glycerol 3-phosphate => Phosphate + H+ + 1,2-Dianteisopentadecanoyl-sn-glycerol (rxn10242; gapfilling)
H2O + 1,2-diisohexadecanoyl-sn-glycerol 3-phosphate => Phosphate + H+ + 1,2-Diisohexadecanoyl-sn-glycerol (rxn10243; gapfilling)
UDP-glucose + Diglucosyl-1,2 dipalmitoylglycerol <=> UDP + Triglucosyl-1,2 dipalmitoylglycerol (rxn10244; gapfilling)
UDP-glucose + Diglucosyl-1,2 dimyristoylglycerol <=> UDP + Triglucosyl-1,2 dimyristoylglycerol (rxn10245; gapfilling)
UDP-glucose + Diglucosyl-1,2 distearoylglycerol <=> UDP + Triglucosyl-1,2 distearoylglycerol (rxn10246; gapfilling)
UDP-glucose + Diglucosyl-1,2 diisoheptadecanoylglycerol <=> UDP + Triglucosyl-1,2 diisoheptadecanoylglycerol (rxn10247; gapfilling)
UDP-glucose + Diglucosyl-1,2 dianteisoheptadecanoylglycerol <=> UDP + Triglucosyl-1,2 dianteisoheptadecanoylglycerol (rxn10248; gapfilling)
UDP-glucose + Diglucosyl-1,2 diisotetradecanoylglycerol <=> UDP + Triglucosyl-1,2 diisotetradecanoylglycerol (rxn10249; gapfilling)
UDP-glucose + Diglucosyl-1,2 diisopentadecanoylglycerol <=> UDP + Triglucosyl-1,2 diisopentadecanoylglycerol (rxn10250; gapfilling)
UDP-glucose + Diglucosyl-1,2 dianteisopentadecanoylglycerol <=> UDP + Triglucosyl-1,2 dianteisopentadecanoylglycerol (rxn10251; gapfilling)
UDP-glucose + Diglucosyl-1,2 diisohexadecanoylglycerol <=> UDP + Triglucosyl-1,2 diisohexadecanoylglycerol (rxn10252; gapfilling)
Amylose <=> Maltopentaose (rxn10348; gapfilling)
ATP + CoA + fa1 => PPi + AMP + Iso-C14:0 CoA (rxn10404; gapfilling)
ATP + CoA + fa4 => PPi + AMP + Anteiso-C15:0 CoA (rxn10405; gapfilling)
ATP + CoA + fa3 => PPi + AMP + Iso-C15:0 CoA (rxn10406; gapfilling)
ATP + CoA + fa6 => PPi + AMP + Iso-C16:0 CoA (rxn10407; gapfilling)
ATP + CoA + fa12 => PPi + AMP + Anteiso-C17:0 CoA (rxn10408; gapfilling)
ATP + CoA + fa11 => PPi + AMP + Iso-C17:0 CoA (rxn10409; gapfilling)
4-ketofructose 1,6-bisphosphate => Phosphate + 4,5-diketo-6-deoxyfructose 1-phosphate (rxn10422; gapfilling)
H2O + N-Acetyl-D-glucosaminyl archaetidylinositol <=> Acetate + glucosaminyl archaetidyl-myo-inositol (rxn10431; gapfilling)
NAD + (S)-2-Hydroxyglutarate <=> NADH + 2-Oxoglutarate + H+ (rxn10432; conditional)
ATP + 1-Aminopropan-2-ol => ADP + H+ + (R)-1-Aminopropan-2-yl phosphate (rxn10439; gapfilling)
8 NADPH + 8 H+ + 2,3-di-O-geranyl-sn-glycero-1-phospho-myo-inositol <=> 8 NADP + 2,3-O-phytanyl-sn-glycero-1-phospho-myo-inositol (rxn10442; gapfilling)
8 NADPH + 8 H+ + 2,3-di-O-geranylgeranyl-sn-glyceroserine <=> 8 NADP + 2,3-O-phytanyl-sn-glycero-1-phosphoserine (rxn10444; gapfilling)
CTP + 2-O-(3'-hydroxy)geranyl-3-O-geranyl-sn-glycerol => PPi + CDP-2-O-(3'-hydroxy)geranyl-3-O-geranyl-sn-glycerol (rxn10457; gapfilling)
NADPH + NH3 + 2 H+ + tetrahydrodipicolinate <=> NADP + meso-2,6-Diaminopimelate (rxn10484; gapfilling)
Geranylgeranyl diphosphate + (S)-3-O-geranylgeranylglyceryl phosphate => PPi + H+ + digeranylgeranylglyceryl phosphate (rxn10485; gapfilling)
2-Amino-4-hydroxy-6-hydroxymethyl-7-8-dihydropteridinediphosphate + 4-(B-D-ribofuranosyl)aminobenzene 5'-phosphate => PPi + H+ + 7,8-dihydropterin-6-ylmethyl-4-(B-D-ribofuranosyl) aminobenzene 5'-phosphate (rxn10491; gapfilling)
Isopentenyldiphosphate + methyl-3-hydroxyl diphosphate => PPi + H+ + 3-hydroxy-geranyl diphsophate (rxn10498; gapfilling)
H2O + NAD + 3,7-dideoxy-D-threo-hepto-2-amino-6-ulosonate <=> NADH + NH3 + H+ + 3,7-dideoxy-D-threo-hepto-2,6-diulosonate (rxn10501; gapfilling)
NADH + 2 H+ + coenzyme F390 precursor 1 <=> NAD + coenzyme F430 precursor 2 (rxn10509; gapfilling)
H2O + 7,8-dihydropterin-6-ylmethyl-1-(4-aminophenyl)-1-deoxy-D-ribitol 5'-phosphate => Phosphate + 7,8-dihydropterin-6-ylmethyl-1-(4-aminophenyl)-1-deoxy-D-ribitol (rxn10545; gapfilling)
ATP + 7,8-dihydropterin-6-ylmethyl-1-(4-aminophenyl)-1-deoxy-5-[1-A-D-ribofuranosyl 5'-phosphate]-D-ribitol => ADP + 7,8-dihydropterin-6-ylmethyl-1-(4-aminophenyl)-1-deoxy-5-[1-A-D-ribofuranosyl 5'-diphosphate]-D-ribitol (rxn10547; gapfilling)
S-Adenosyl-L-methionine + didemethylated 7,8-dihydromethanopterin <=> S-Adenosyl-homocysteine + H+ + monomethylated 7,8-dihydromethanoterin (rxn10550; gapfilling)
7 NADPH + 7 H+ + 2-O-(3'hydroxy)geranyl-3-O-geranyl-sn-glycero-1-phospho-myo-inositol <=> 7 NADP + 2-O-(3'-hydroxyl)phytanyl-3-O-phytanyl-sn-glycero-1-phospho-myo-inositol (rxn10555; gapfilling)
7 NADPH + 7 H+ + 2-O-(3'-hydroxy)geranyl-3-O-geranyl-sn-glyceroserine <=> 7 NADP + 2-O-(3'-hydroxy)phytanyl-3-O-phytanyl-sn-glycero-l-phosphoserine (rxn10556; gapfilling)
H2O + L-Carnosine <=> beta-Alanine + L-Histidine (rxn10579; gapfilling)
H2O + L-sulfolactyl phosphate => Phosphate + L-sulfolactate (rxn10592; gapfilling)
H2O + N1-(5-Phospho-alpha-D-ribosyl)-5-hydroxybenzimidazole => Phosphate + N1-(alpha-D-ribosyl)-5-hydroxybenzimidazole (rxn10597; gapfilling)
Co2+ + Precorrin 2 <=> 5 H+ + Cobalt-precorrin 2 (rxn10600; gapfilling)
NAD + (-)threo-iso(homo)2citrate => NADH + CO2 + 2-oxoheptanedioic acid (rxn10610; gapfilling)
NAD + (-)threo-iso(homo)3citrate => NADH + CO2 + 2-oxooctanedioic acid (rxn10611; gapfilling)
NAD + Precorrin 2 <=> NADH + 2 H+ + sirohydrochlorin 2 (rxn10621; gapfilling)
S-Adenosyl-L-methionine + cyclopropanated alpha meroacid ACP (1 cyclopropane ring) <=> S-Adenosyl-homocysteine + H+ + cyclopropanated alpha meroacid ACP (2 cyclopropane rings) (rxn10641; gapfilling)
H2O + S-Adenosyl-L-methionine + methoxy meroacid ACP <=> S-Adenosyl-homocysteine + H+ + methyl hydroxy methoxy meroacid ACP (rxn10649; gapfilling)
S-Adenosyl-L-methionine + methyl hydroxy keto meroacid ACP (1 cyclopropane ring) <=> S-Adenosyl-homocysteine + H+ + cyclopropanated methyl hydroxy keto meroacid ACP (1 cyclopropane ring) (rxn10660; gapfilling)
S-Adenosyl-L-methionine + methoxy meroacid ACP <=> S-Adenosyl-homocysteine + H+ + cyclopropanated methoxy-meroacid ACP (1 cyclopropane ring) (rxn10662; gapfilling)
S-Adenosyl-L-methionine + cyclopropanated keto-meroacid ACP (1 cyclopropane ring) <=> S-Adenosyl-homocysteine + H+ + cyclopropanated keto-meroacid ACP (2 cyclopropane rings) (rxn10668; gapfilling)
5-phosphoarabinose pyrophosphate <=> H+ + PRPP (rxn10693; gapfilling)
2 NADPH + 3 H+ + D-methylmalonyl-CoA + Arachidic acid => H2O + 2 NADP + CoA + CO2 + methyl behenic acid (rxn10705; gapfilling)
ATP + CoA + Arachidic acid => PPi + AMP + H+ + arachidyl coenzyme A (rxn10706; gapfilling)
Undecaprenyl diphospho N-acetyl-glucosamine + dTDP-rhamnose <=> dTDP + rhamanosyl-N-acetylglucosamyl-undecaprenyl diphosphate (rxn10707; gapfilling)
ATP + CoA + phenol palmitic acid => PPi + AMP + phenol palmitic coenzyme A (rxn10709; gapfilling)
2 NADPH + 3 H+ + D-methylmalonyl-CoA + methyl arachidic acid => H2O + 2 NADP + CoA + CO2 + di-methyl behenic acid (rxn10722; gapfilling)
10 NADPH + 14 H+ + 2 Malonyl-CoA + 2 D-methylmalonyl-CoA + eicosanoyl-ACP => 5 H2O + 10 NADP + 4 CoA + 2 CO2 + phthiocerol precursor bound ACP (rxn10723; gapfilling)
NADPH + O2 + H+ + UDP-MurNAc => H2O + NADP + UDP-N-glycolylmuramate (rxn10761; gapfilling)
ATP + CoA + Formate => PPi + AMP + Formyl-CoA (rxn10804; gapfilling)
NAD + mycothiol conjugated methanol <=> NADH + H+ + mycothiol conjugated aldehyde (rxn10805; gapfilling)
H2O + bimane conjugated mycothiol (mtb) <=> acetyl-cystine-bimane + 1D-myo-inositol 2-deoxy-D-glucopyranoside (rxn10809; gapfilling)
Maltoheptaose <=> maltooligosyltrehalose (rxn10815; gapfilling)
2 O2 + phthiocol (reduced) => 3 H+ + 2 O2- + phthiocol (oxidized) (rxn10843; gapfilling)
2 NADH + 3 H+ + 1-4-Dihydroxy-2-naphthoate <=> 2 H2O + 2 NAD + Menadione (rxn10844; gapfilling)
S-Adenosyl-L-methionine + 2-Demethylmenaquinone6 <=> S-Adenosyl-homocysteine + H+ + Menaquinone6 (rxn10845; gapfilling)
NAD + phthiocol (reduced) <=> NADH + 2 H+ + phthiocol (oxidized) (rxn10847; gapfilling)
2 NADPH + 3 H+ + 1-4-Dihydroxy-2-naphthoate <=> 2 H2O + 2 NADP + Menadione (rxn10848; gapfilling)
NADP + phthiocol (reduced) <=> NADPH + 2 H+ + phthiocol (oxidized) (rxn10850; gapfilling)
H2O + Lactose-6-phosphate <=> D-Glucose + 6-Phospho-D-galactose (rxn10852; gapfilling)
H2O + NADP + Octopine <=> NADPH + Pyruvate + L-Arginine + H+ (rxn10869; gapfilling)
ATP + Spectinomycin => PPi + H+ + 3''-Adenylylspectinomycin (rxn10886; gapfilling)
2 H2O + UDP-N-acetylglucosamine => Phosphate + 2 H+ + UMP + N-Acetyl-D-glucosamine (rxn10887; gapfilling)
UTP + D-Glucosamine1-phosphate => PPi + UDP-glucosamine (rxn10996; gapfilling)
H2O + Cystathionine <=> NH3 + 2-Oxobutyrate + Cysteine (rxn11079; gapfilling)
H+ + L-Malate => CO2 + L-Lactate (rxn11132; gapfilling)
H2O + H+ + Methacrylyl-CoA <=> 3-Hydroxyisobutyryl-CoA (rxn11152; gapfilling)
L-Arabinose <=> beta-L-Arabinose (rxn11289; gapfilling)
Maltose <=> beta-Maltose (rxn11291; gapfilling)
H2O + Xylobiose <=> 2 Xylose (rxn11293; gapfilling)
GDP-mannose + DMAPP <=> GDP + M_Polyprenyl_mannose (rxn11358; gapfilling)
H2O + M_Crotonyl_Coa <=> M_3_Hydroxybutyryl_CoA (rxn11380; gapfilling)
H2O + cDPG <=> DPG (rxn11411; gapfilling)
H2O + Dolichyl phosphate D-mannose <=> D-Mannose + Dolichyl phosphate (rxn11553; conditional)
NAD + D-Apiitol <=> NADH + H+ + D-Apiose (rxn11570; conditional)
UDP-glucose + Gibberellin 1 <=> UDP + 2 H+ + Gibberellin 2-O-beta-D-glucoside (rxn11572; gapfilling)
GDP-mannose + Glucomannan <=> GDP + Glucomannan longer by one mannose unit (rxn11575; conditional)
H2O + Aryl dialkyl phosphate <=> H+ + Phenol + Dialkyl phosphate (rxn11584; conditional)
H+ + Benzylpenicilloic acid <=> H2O + Penicillin G (rxn11599; conditional)
NAD + Vomifoliol <=> NADH + H+ + Dehydrovomifoliol (rxn11605; conditional)
S-Adenosyl-L-methionine + N-Benzoyl-4-hydroxyanthranilate <=> S-Adenosyl-homocysteine + H+ + N-Benzoyl-4-methoxyanthranilate (rxn11606; gapfilling)
H2O2 + 1,2-Bis(3,4-dimethoxyphenyl)propane-1,3-diol <=> H2O + Veratraldehyde + 1-(3,4-Dimethoxyphenyl)ethane-1,2-diol (rxn11608; conditional)
NADPH + O2 + H+ + 5-Cholestene => H2O + NADP + 5,6alpha-Epoxy-5alpha-cholestane (rxn11621; conditional)
H+ + Aquacobalamin + 2-Hydroxypropylphosphonate <=> H2O + Phosphonoacetaldehyde + Methylcobalamin (rxn11649; gapfilling)
NAD + 4-(Phosphonooxy)-threonine => NADH + CO2 + 3-Amino-2-oxopropyl phosphate (rxn11663; conditional)
  requires: 4-hydroxythreonine-4-phosphate dehydrogenase (EC 1.1.1.262)
NADPH + O2 + 2 H+ + N-Hydroxy-L-tyrosine => 2 H2O + NADP + CO2 + (Z)-4-Hydroxyphenylacetaldehyde-oxime (rxn11673; conditional)
3 O2 + 6-(2-Amino-2-carboxyethyl)-7,8-dioxo-1,2,3,4,7,8-hexahydroquinoline- 2,4-dicarboxylate => 2 H2O + 2 H2O2 + H+ + Pyrroloquinoline-quinone (rxn11680; conditional)
NADP + 1,5-Anhydro-D-mannitol <=> NADPH + H+ + 1,5-Anhydro-D-fructose (rxn11728; conditional)
D-Allothreonine <=> Glycine + Acetaldehyde (rxn11730; conditional)
NAD + 2-Hydroxyglutarate <=> NADH + 2-Oxoglutarate + H+ (rxn11732; conditional)
NADPH + O2 + H+ + Marmesin => 2 H2O + NADP + Acetone + Ficusin (rxn11741; conditional)
2 NADP + Tetrahydrobiopterin <=> 2 NADPH + 2 H+ + 6-Pyruvoyltetrahydropterin (rxn11742; conditional)
H2O + 2 O2 + Choline => 2 H2O2 + H+ + BET (rxn11744; conditional)
S-Adenosyl-L-methionine + Mercaptopurine <=> S-Adenosyl-homocysteine + H+ + 6-Methylmercaptopurine (rxn11764; gapfilling)
Ribose <=> beta-D-Ribofuranose (rxn11775; conditional)
UDP-glucose + N6-Alkylaminopurine <=> UDP + N6-Alkylaminopurine-9-beta-D-glucoside (rxn11880; conditional)
2 (R)-3-Hydroxybutanoyl-CoA + ((R)-3-Hydroxybutanoyl)(n-2) => 2 CoA + Poly-beta-hydroxybutyrate (rxn11920; gapfilling)
H2O + Glycerol 1,2-cyclic phosphate <=> DL-Glyceryl 1-phosphate (rxn11961; conditional)
O2 + 4-Coumarate => H2O + Caffeoquinone (rxn11971; conditional)
UDP + beta-L-Arabinose 1-phosphate => Phosphate + UDP-L-arabinose (rxn11974; gapfilling)
H+ + 3-Carbamoyl-2-phenylpropionaldehyde => CO2 + NH3 + Atropaldehyde (rxn12036; gapfilling)
Geranyldiphosphate => PPi + H+ + Car-3-ene (rxn12057; gapfilling)
2 S-Adenosyl-L-methionine + XAN <=> 2 S-Adenosyl-homocysteine + 2 H+ + Theophylline (rxn12060; gapfilling)
S-Adenosyl-L-methionine + Anhalonidine <=> S-Adenosyl-homocysteine + H+ + Anhalonine (rxn12092; conditional)
NADPH + gamma-Coniceine <=> NADP + Coniine (rxn12153; conditional)
O2 + Arachidonate => H2O + LTA4 (rxn12169; conditional)
H2O + (+)-Bornyl-diphosphate => PPi + H+ + d-Borneol (rxn12170; conditional)
UDP-glucose + Sinapate <=> UDP + 4-O-beta-D-Glucosyl-sinapate (rxn12174; conditional)
UDP-glucose + H+ + 4-Coumarate <=> UDP + p-Coumaroyl-D-glucose (rxn12175; conditional)
NAD + D-Gulitol <=> NADH + H+ + L-Fructose (rxn12177; conditional)
S-Adenosyl-L-methionine + N-Methylserotonin <=> S-Adenosyl-homocysteine + H+ + Bufotenin (rxn12178; conditional)
S-Adenosyl-L-methionine + 5-Hydroxyxanthotoxin <=> S-Adenosyl-homocysteine + H+ + Isopimpinellin (rxn12179; conditional)
2-Isopropylmalate <=> 3-Isopropylmalate (rxn12193; gapfilling)
2 O2 + 2 H+ + CoproporphyrinogenIII => 2 CO2 + 2 H2O2 + ProtoporphyrinogenIX (rxn12220; gapfilling)
O2 + 2 2-Octaprenylphenol => 2 2-Octaprenyl-6-hydroxyphenol (rxn12225; gapfilling)
ATP + CoA + Dihydrocaffeic acid => PPi + AMP + 3,4-dihydroxyphenylpropionyl-coa (rxn12227; gapfilling)
H2O + propane nitrile <=> propane amide (rxn12231; gapfilling)
NADH + O2 + H+ + Octane => H2O + NAD + 1-Octanol (rxn12233; gapfilling)
H2O + 4-hydroxybenzylacetate <=> Acetate + H+ + 4-Hydroxy-benzylalcohol (rxn12238; gapfilling)
H2O + H+ + 4-Coumaroyl-CoA <=> 4-hydroxyphenyl-beta-hydroxypropionyl-coa (rxn12247; gapfilling)
ATP + CoA + Glutarate => PPi + AMP + Glutaryl-CoA (rxn12263; gapfilling)
NAD + 3-Hydroxystearoyl-CoA <=> NADH + H+ + 3-Oxostearoyl-CoA (rxn12277; gapfilling)
0.5 O2 + 2-Nitropropane => H+ + Nitrite + Acetone (rxn12295; gapfilling)
H2O + ethylsalicylate <=> H+ + Ethanol + SALC (rxn12297; gapfilling)
NAD + Saligenin <=> NADH + H+ + Salicylaldehyde (rxn12298; gapfilling)
H2O + ATP + CO2 + AIR => ADP + Phosphate + 2 H+ + 5-phosphoribosyl-5-carboxyaminoimidazole (rxn12362; gapfilling)
NAD + Coniferol <=> NADH + H+ + Ferulaldehyde (rxn12675; gapfilling)
H2O + 4-Coumaroyl-CoA <=> Acetyl-CoA + p-Hydroxybenzaldehyde (rxn12676; gapfilling)
H+ + cis,cis-Muconate <=> mucolactone (rxn12678; gapfilling)
2 GSH + S-sulfocysteine <=> Sulfite + L-Cysteine + Oxidized glutathione (rxn12682; gapfilling)
0.5 O2 + Niacin => 6-Hydroxynicotinate (rxn12747; gapfilling)